NAc-Glc-Man-Man-R (cpd27642) in ModelSEED biochemistry

formula C20H34NO16R2, charge 0; SMILES **O[C@@H]1O[C@H](CO)[C@@H](O)[C@H](O[C@H]2O[C@H](CO)[C@@H](O)[C@H](O)[C@@H]2O[C@@H]2O[C@H](CO)[C@@H](O)[C@H](O)[C@H]2NC(C)=O)[C@@H]1O

MetaCyc NAc-Glc-Man-Man-R

Formed in:
- UDP-N-acetylglucosamine + 6-a-D-mannosyl-b-D-mannosyl-R <=> UDP + H+ + NAc-Glc-Man-Man-R (rxn17523, EC 2.4.1.143)
Consumed in:
- UDP-N-acetylglucosamine + NAc-Glc-Man-Man-R <=> UDP + H+ + Bis-NAC-GLC-Man-Man-R (rxn17525, EC 2.4.1.145)